Genistein (part 2 of 5)
Rattus norvegicus, Comparative Toxicogenomics Database, MeSH D019833

- [bisphenol A co-treated with Genistein] results in increased methylation of CROCC gene (PMID 28505145)
- [bisphenol A co-treated with Genistein] results in decreased methylation of CSF1R gene (PMID 28505145)
- [bisphenol A co-treated with Genistein] results in increased methylation of CSF1R gene (PMID 28505145)
- [Genistein co-treated with Methoxychlor] results in increased expression of CSN2 protein (PMID 16443925)
- [Genistein co-treated with vinclozolin] results in decreased expression of CSN2 mRNA (PMID 23160963)
- Genistein promotes the reaction [vinclozolin results in increased expression of CSN2 mRNA] (PMID 23160963)
- [bisphenol A co-treated with Genistein] results in increased methylation of CSNK1G1 gene (PMID 28505145)
- [Genistein co-treated with Methoxychlor] results in decreased expression of CSNK2B mRNA (PMID 21782745)
- [Genistein co-treated with Methoxychlor] results in increased expression of CSRP3 mRNA (PMID 21782745)
- [vinclozolin co-treated with Genistein] results in decreased expression of CST3 mRNA (PMID 23410115)
- [bisphenol A co-treated with Genistein] results in increased methylation of CTBS gene (PMID 28505145)
- [Genistein co-treated with Methoxychlor] results in increased expression of CTNNB1 protein (PMID 16443925)
- [bisphenol A co-treated with Genistein] results in increased methylation of CTRB1 gene (PMID 28505145)
- [Genistein co-treated with Methoxychlor] results in increased expression of CTSB mRNA (PMID 21782745)
- [bisphenol A co-treated with Genistein] results in increased methylation of CUX2 gene (PMID 28505145)
- [Genistein co-treated with Methoxychlor] results in decreased expression of CXCL10 mRNA (PMID 21782745)
- [Diethylhexyl Phthalate co-treated with Genistein] results in decreased expression of CXCL17 mRNA (PMID 32533902)
- [Genistein co-treated with Methoxychlor] results in decreased expression of CXCR4 mRNA (PMID 21782745)
- [Genistein co-treated with Methoxychlor] results in increased expression of CYB5A mRNA (PMID 21782745)
- [Genistein co-treated with Diethylhexyl Phthalate] results in increased expression of CYCS mRNA (PMID 36674726)
- [Diethylhexyl Phthalate co-treated with Genistein] results in decreased expression of CYP11A1 mRNA (PMID 26316063)
- [Genistein co-treated with daidzein co-treated with glycitin co-treated with genistin co-treated with daidzin co-treated with glycitein] results in decreased expression of CYP11A1 mRNA (PMID 28964809)
- [Genistein co-treated with Diethylhexyl Phthalate] results in increased expression of CYP11A1 mRNA (PMID 36674726)
- [Genistein co-treated with Diethylhexyl Phthalate] results in decreased expression of CYP17A1 mRNA (PMID 23959011, 36674726)
- [Genistein co-treated with Methoxychlor] results in decreased expression of CYP19A1 mRNA (PMID 21782745)
- Genistein inhibits the reaction [beta-Naphthoflavone results in increased activity of CYP1A1 protein] (PMID 12628514)
- Genistein inhibits the reaction [Omeprazole results in increased expression of CYP1A1 mRNA] (PMID 9395520)
- Genistein inhibits the reaction [Omeprazole results in increased expression of CYP1A1 protein] (PMID 9395520)
- Genistein promotes the reaction [Tetrachlorodibenzodioxin results in increased expression of CYP1A1 mRNA] (PMID 9395520)
- Genistein promotes the reaction [Tetrachlorodibenzodioxin results in increased expression of CYP1A1 protein] (PMID 9395520)
- CYP1A2 protein results in increased hydroxylation of Genistein (PMID 15587933)
- [Genistein co-treated with vinclozolin] results in increased expression of CYP24A1 mRNA (PMID 23160963)
- [Diethylhexyl Phthalate co-treated with Genistein] results in decreased expression of CYP2A1 mRNA (PMID 25031359)
- [Genistein co-treated with Diethylhexyl Phthalate] results in increased expression of CYP2A1 mRNA (PMID 36674726)
- [Genistein co-treated with Diethylhexyl Phthalate] results in increased expression of CYP2A6 mRNA (PMID 36674726)
- CYP2C6 protein results in increased hydroxylation of Genistein (PMID 15587933)
- Genistein promotes the reaction [bisphenol A results in decreased expression of CYP2C7 mRNA] (PMID 27178563)
- CYP2D1 protein results in increased hydroxylation of Genistein (PMID 15587933)
- [Genistein co-treated with Methoxychlor] results in increased expression of CYP2E1 mRNA (PMID 21782745)
- Genistein inhibits the reaction [Ethanol promotes the reaction [CYP2E1 protein results in increased hydroxylation of aniline]] (PMID 23274713)
- Genistein inhibits the reaction [Ethanol results in increased activity of and results in increased expression of CYP2E1 protein] (PMID 23274713)
- [Genistein co-treated with Diethylhexyl Phthalate] results in decreased expression of CYP2G1 mRNA (PMID 36674726)
- [Genistein co-treated with Diethylhexyl Phthalate] results in decreased expression of CYP2R1 mRNA (PMID 36674726)
- [bisphenol A co-treated with Genistein] results in decreased methylation of CYP3A2 gene (PMID 28505145)
- Ketoconazole inhibits the reaction [Genistein results in increased expression of CYP3A23-3A1 mRNA] (PMID 32185415)
- [Genistein co-treated with Methoxychlor] results in increased expression of CYP3A9 mRNA (PMID 21782745)
- [Genistein co-treated with Methoxychlor] results in decreased expression of CYP4A2 mRNA (PMID 21782745)
- [Genistein co-treated with Methoxychlor] results in increased expression of CYP4F1 mRNA (PMID 21782745)
- [Genistein co-treated with Methoxychlor] results in decreased expression of CYP4F4 mRNA (PMID 21782745)
- [Genistein co-treated with Methoxychlor] results in increased expression of CYP4F5 mRNA (PMID 21782745)
- [Genistein co-treated with Methoxychlor] results in decreased expression of CYP7A1 mRNA (PMID 21782745)
- [bisphenol A co-treated with Genistein] results in increased methylation of DARS1 gene (PMID 28505145)
- [Diethylhexyl Phthalate co-treated with Genistein] results in decreased expression of DCN mRNA (PMID 25031359)
- [bisphenol A co-treated with Genistein] results in decreased methylation of DCTN4 gene (PMID 28505145)
- [Genistein co-treated with Methoxychlor] results in decreased expression of DDIT3 mRNA (PMID 21782745)
- [Diethylhexyl Phthalate co-treated with Genistein] results in increased expression of DGCR8 mRNA (PMID 32533902)
- [bisphenol A co-treated with Genistein] results in increased methylation of DHX38 gene (PMID 28505145)
- [Diethylhexyl Phthalate co-treated with Genistein] results in increased expression of DHX9 mRNA (PMID 32533902)
- [Genistein co-treated with Methoxychlor] results in increased expression of DLC1 mRNA (PMID 21782745)
- [Genistein co-treated with daidzein co-treated with glycitin co-treated with genistin co-treated with daidzin co-treated with glycitein] results in increased expression of DNMT1 mRNA (PMID 28964809)
- [Genistein co-treated with daidzein co-treated with glycitin co-treated with genistin co-treated with daidzin co-treated with glycitein] results in increased expression of DNMT3A mRNA (PMID 28964809)
- [Genistein co-treated with Methoxychlor] results in increased expression of DPP6 mRNA (PMID 21782745)
- [Genistein co-treated with Methoxychlor] results in decreased expression of DRD1 mRNA (PMID 21782745)
- [bisphenol A co-treated with Genistein] results in decreased methylation of DSN1 gene (PMID 28505145)
- [bisphenol A co-treated with Genistein] results in increased methylation of DUOX1 gene (PMID 28505145)
- [bisphenol A co-treated with Genistein] results in increased methylation of DUOX2 gene (PMID 28505145)
- [bisphenol A co-treated with Genistein] results in increased methylation of DUOXA1 gene (PMID 28505145)
- [Genistein co-treated with Methoxychlor] results in increased expression of ECE1 mRNA (PMID 21782745)
- [Diethylhexyl Phthalate co-treated with Genistein] results in decreased expression of EDN2 mRNA (PMID 32533902)
- [bisphenol A co-treated with Genistein] results in increased methylation of EEPD1 gene (PMID 28505145)
- [bisphenol A co-treated with Genistein] results in increased methylation of EFHC2 gene (PMID 28505145)
- [Genistein co-treated with vinclozolin] results in decreased expression of EGF mRNA (PMID 22317923, 23410115)
- Genistein inhibits the reaction [EGF protein results in decreased secretion of REN protein] (PMID 8491500)
- [RTKI cpd results in decreased activity of EGFR protein] inhibits the reaction [Genistein results in increased secretion of Testosterone] (PMID 19059320)
- [Genistein co-treated with vinclozolin] results in increased expression of ELF5 mRNA (PMID 23160963)
- [bisphenol A co-treated with Genistein] results in increased methylation of EMG1 gene (PMID 28505145)
- [Diethylhexyl Phthalate co-treated with Genistein] results in decreased expression of EPHA3 mRNA (PMID 25031359)
- [Genistein co-treated with Methoxychlor] results in decreased expression of EPHA3 mRNA (PMID 21782745)
- [Genistein co-treated with Methoxychlor] results in increased expression of EPHA7 mRNA (PMID 21782745)
- [bisphenol A co-treated with Genistein] results in increased methylation of ERP27 gene (PMID 28505145)
- [Diethylhexyl Phthalate co-treated with Genistein] results in decreased expression of ESR1 mRNA (PMID 25031359)
- ESR1 protein affects the susceptibility to Genistein (PMID 19400946)
- Genistein affects the reaction [Oxygen deficiency affects the expression of ESR1 mRNA] (PMID 24333797)
- Genistein affects the reaction [Oxygen deficiency affects the expression of ESR1 protein] (PMID 24333797)
- [Genistein co-treated with Isoflavones] results in decreased expression of ESR1 mRNA (PMID 20381596)
- [Genistein co-treated with Methoxychlor] results in increased expression of ESR1 mRNA (PMID 16443925)
- Genistein inhibits the reaction [Estradiol affects the expression of ESR1 mRNA] (PMID 17049845)
- Genistein inhibits the reaction [Oxygen deficiency results in decreased expression of ESR1 mRNA] (PMID 24333797)
- [Methoxychlor co-treated with Genistein] results in increased expression of ESR1 protein (PMID 11896288)
- [bisphenol A co-treated with Genistein] results in decreased expression of ESR2 protein (PMID 24884420)
- Genistein affects the reaction [Oxygen deficiency affects the expression of ESR2 mRNA] (PMID 24333797)
- Genistein affects the reaction [Oxygen deficiency affects the expression of ESR2 protein] (PMID 24333797)
- [Genistein co-treated with Aluminum Chloride] results in increased expression of ESR2 mRNA (PMID 28552514)
- [Genistein co-treated with daidzein co-treated with glycitin co-treated with genistin co-treated with daidzin co-treated with glycitein] results in increased expression of ESR2 mRNA (PMID 28964809)
- [Genistein co-treated with Isoflavones] results in increased expression of ESR2 mRNA (PMID 20381596)
- [Genistein co-treated with Methoxychlor] results in increased expression of ESR2 mRNA (PMID 16443925)
- Genistein inhibits the reaction [16 alpha-iodoestradiol binds to ESR2 protein] (PMID 9048584)
- Genistein inhibits the reaction [Estradiol affects the expression of ESR2 mRNA] (PMID 17049845)
- Genistein inhibits the reaction [Estradiol binds to ESR2 protein alternative form] (PMID 9492041)
- Genistein inhibits the reaction [Oxygen deficiency results in decreased expression of ESR2 mRNA] (PMID 24333797)
- Genistein inhibits the reaction [Oxygen deficiency results in decreased expression of ESR2 protein] (PMID 24333797)
- [bisphenol A co-treated with Genistein] results in increased methylation of ETNK2 gene (PMID 28505145)
- [bisphenol A co-treated with Genistein] results in increased methylation of EXOC1 gene (PMID 28505145)
- [Genistein co-treated with Methoxychlor] results in decreased expression of F2RL1 mRNA (PMID 21782745)
- [bisphenol A co-treated with Genistein] results in increased methylation of F8A1 gene (PMID 28505145)
- [Genistein co-treated with vinclozolin] results in increased expression of FABP3 mRNA (PMID 23160963)
- [bisphenol A co-treated with Genistein] results in increased methylation of FAM20A gene (PMID 28505145)
- [bisphenol A co-treated with Genistein] results in increased methylation of FAM241A gene (PMID 28505145)
- [bisphenol A co-treated with Genistein] results in increased methylation of FAT1 gene (PMID 28505145)
- [bisphenol A co-treated with Genistein] results in decreased methylation of FBN2 gene (PMID 28505145)
- [bisphenol A co-treated with Genistein] results in increased methylation of FBN2 gene (PMID 28505145)
- [bisphenol A co-treated with Genistein] results in increased methylation of FBXO42 gene (PMID 28505145)
- [Diethylhexyl Phthalate co-treated with Genistein] results in increased expression of FCGR1A mRNA (PMID 32533902)
- [bisphenol A co-treated with Genistein] results in increased methylation of FCNB gene (PMID 28505145)
- [Genistein co-treated with Methoxychlor] results in decreased expression of FGB mRNA (PMID 21782745)
- [Genistein co-treated with Methoxychlor] results in decreased expression of FGF2 mRNA (PMID 21782745)
- Genistein inhibits the reaction [25-hydroxycholesterol results in increased expression of FHL1 mRNA] (PMID 17161435)
- [bisphenol A co-treated with Genistein] results in increased methylation of FIG4 gene (PMID 28505145)
- [bisphenol A co-treated with Genistein] results in decreased methylation of FIGN gene (PMID 28505145)
- [bisphenol A co-treated with Genistein] results in increased methylation of FIGN gene (PMID 28505145)
- [Diethylhexyl Phthalate co-treated with Genistein] results in increased expression of FIP1L1 mRNA (PMID 32533902)
- [Genistein co-treated with Methoxychlor] results in decreased expression of FOS mRNA (PMID 21782745)
- Genistein inhibits the reaction [Cadmium Chloride results in increased expression of FOS mRNA] (PMID 9417049)
- Genistein inhibits the reaction [Morphine results in increased expression of FOS protein] (PMID 22258905)
- [Genistein co-treated with Methoxychlor] results in decreased expression of FOSL1 mRNA (PMID 21782745)
- [Genistein co-treated with Diethylhexyl Phthalate] results in decreased expression of FOXA1 mRNA (PMID 36674726)
- [Diethylhexyl Phthalate co-treated with Genistein] results in decreased expression of FOXA3 mRNA (PMID 25031359)
- [Genistein co-treated with Diethylhexyl Phthalate] results in decreased expression of FOXA3 mRNA (PMID 36674726)
- [Genistein co-treated with Diethylhexyl Phthalate] results in decreased expression of FOXA3 protein (PMID 36674726)
- Genistein inhibits the reaction [mono-(2-ethylhexyl)phthalate results in decreased expression of FOXO1 mRNA] (PMID 34942354)
- [vinclozolin co-treated with Genistein] results in decreased expression of FSHB protein (PMID 19672408)
- [Genistein co-treated with Methoxychlor] results in increased expression of FUT1 mRNA (PMID 21782745)
- [Diethylhexyl Phthalate co-treated with Genistein] results in increased expression of FYN mRNA (PMID 32533902)
- [Diethylhexyl Phthalate co-treated with Genistein] results in decreased expression of G6PC3 mRNA (PMID 32533902)
- [Genistein co-treated with Methoxychlor] results in increased expression of GABRA5 mRNA (PMID 21782745)
- [Genistein co-treated with Methoxychlor] results in decreased expression of GABRD mRNA (PMID 21782745)
- [Genistein co-treated with Methoxychlor] results in decreased expression of GALR1 mRNA (PMID 21782745)
- [Genistein co-treated with Methoxychlor] results in decreased expression of GALR2 mRNA (PMID 21782745)
- [bisphenol A co-treated with Genistein] results in increased methylation of GAS7 gene (PMID 28505145)
- Genistein inhibits the reaction [Collagen Type II results in decreased expression of GATA3 mRNA] (PMID 18499367)
- [bisphenol A co-treated with Genistein] results in increased methylation of GCA gene (PMID 28505145)
- [Genistein co-treated with Methoxychlor] results in decreased expression of GCGR mRNA (PMID 21782745)
- [Genistein co-treated with Methoxychlor] results in increased expression of GCLC mRNA (PMID 21782745)
- [bisphenol A co-treated with Genistein] results in increased methylation of GHRH gene (PMID 28505145)
- [Genistein co-treated with Diethylhexyl Phthalate] results in decreased expression of GHRH mRNA (PMID 36674726)
- [Diethylhexyl Phthalate co-treated with Genistein] results in increased expression of GJA1 mRNA (PMID 32533902)
- Genistein inhibits the reaction [Diethylhexyl Phthalate results in increased expression of GJA1 mRNA] (PMID 26316063)
- [Diethylhexyl Phthalate co-treated with Genistein] results in increased expression of GJB2 mRNA (PMID 25031359)
- [bisphenol A co-treated with Genistein] results in decreased methylation of GLRX5 gene (PMID 28505145)
- [Genistein co-treated with Methoxychlor] results in increased expression of GNA12 mRNA (PMID 21782745)
- [Diethylhexyl Phthalate co-treated with Genistein] results in increased expression of GNAI1 mRNA (PMID 32533902)
- [Genistein co-treated with Methoxychlor] results in decreased expression of GNAI3 mRNA (PMID 21782745)
- [Genistein co-treated with Methoxychlor] results in decreased expression of GNAO1 mRNA (PMID 21782745)
- [Genistein co-treated with Methoxychlor] results in increased expression of GNAS mRNA (PMID 21782745)
- [bisphenol A co-treated with Genistein] results in increased methylation of GNG5 gene (PMID 28505145)
- [Genistein co-treated with Methoxychlor] results in increased expression of GNRH1 mRNA (PMID 21782745)
- [bisphenol A co-treated with Genistein] results in increased methylation of GOLT1A gene (PMID 28505145)
- [Genistein co-treated with Diethylhexyl Phthalate] results in increased expression of GPR34 mRNA (PMID 36674726)
- Genistein inhibits the reaction [allyl alcohol results in increased secretion of GPT protein] (PMID 12755590)
- Genistein inhibits the reaction [Aluminum Chloride results in increased activity of GPT protein] (PMID 28552514)
- Genistein inhibits the reaction [Galactosamine results in increased expression of GPT protein] (PMID 25620059, 27876602)
- [Genistein co-treated with Methoxychlor] results in decreased expression of GPX5 mRNA (PMID 21782745)
- Genistein inhibits the reaction [[Dithionite co-treated with Glucose deficiency] results in decreased expression of GRIA2 protein] (PMID 27238724)
- [Genistein co-treated with Methoxychlor] results in decreased expression of GRM3 mRNA (PMID 21782745)
- [Genistein co-treated with Methoxychlor] results in decreased expression of GRPR mRNA (PMID 21782745)
- [Diethylhexyl Phthalate co-treated with Genistein] results in decreased expression of GSN mRNA (PMID 25031359)
- [bisphenol A co-treated with Genistein] results in increased methylation of GSPT2 gene (PMID 28505145)
- Genistein inhibits the reaction [Aluminum Chloride results in decreased activity of GSR protein] (PMID 28552514)
- Genistein inhibits the reaction [Diethylhexyl Phthalate results in increased expression of GSTA1 mRNA] (PMID 26316063)
- Ketoconazole inhibits the reaction [Genistein results in increased expression of GSTA1 mRNA] (PMID 32185415)
- [Genistein co-treated with Methoxychlor] results in decreased expression of GSTK1 mRNA (PMID 21782745)
- [Genistein co-treated with Methoxychlor] results in decreased expression of GZMM mRNA (PMID 21782745)
- [bisphenol A co-treated with Genistein] results in increased methylation of HAPSTR1 gene (PMID 28505145)
- [bisphenol A co-treated with Genistein] results in increased methylation of HAUS1 gene (PMID 28505145)
- [bisphenol A co-treated with Genistein] results in increased methylation of HIVEP1 gene (PMID 28505145)
- [Diethylhexyl Phthalate co-treated with Genistein] results in decreased expression of HMGA2 mRNA (PMID 32533902)
- Genistein inhibits the reaction [Diethylhexyl Phthalate results in decreased expression of HMOX1 mRNA] (PMID 29328408)
- Genistein inhibits the reaction [Diethylhexyl Phthalate results in decreased expression of HMOX1 protein] (PMID 29328408)
- Genistein inhibits the reaction [mono-(2-ethylhexyl)phthalate results in decreased expression of HMOX1 mRNA] (PMID 29259978)
- Genistein inhibits the reaction [mono-(2-ethylhexyl)phthalate results in decreased expression of HMOX1 protein] (PMID 29259978)
- [bisphenol A co-treated with Genistein] results in decreased methylation of HNRNPAB gene (PMID 28505145)
- [bisphenol A co-treated with Genistein] results in increased methylation of HNRNPAB gene (PMID 28505145)
- [Genistein co-treated with Methoxychlor] results in increased expression of HPCAL1 mRNA (PMID 21782745)
- [Genistein co-treated with Diethylhexyl Phthalate] results in decreased expression of HSD17B1 mRNA (PMID 36674726)
- [Diethylhexyl Phthalate co-treated with Genistein] results in decreased expression of HSD3B1 mRNA (PMID 25031359)
- [Diethylhexyl Phthalate co-treated with Genistein] results in decreased expression of HSD3B1 protein (PMID 25031359)
- [Genistein co-treated with daidzein co-treated with glycitin co-treated with genistin co-treated with daidzin co-treated with glycitein] results in decreased expression of HSD3B1 mRNA (PMID 28964809)
- [Genistein co-treated with vinclozolin] results in decreased expression of HSD3B1 mRNA (PMID 32827888)
- Genistein inhibits the reaction [mono-(2-ethylhexyl)phthalate results in decreased expression of HSD3B1 mRNA] (PMID 32566080)
- Genistein results in decreased expression of [mono-(2-ethylhexyl)phthalate results in decreased expression of HSP90AA1 mRNA] (PMID 32566080)
- [bisphenol A co-treated with Genistein] results in increased methylation of HSPD1 gene (PMID 28505145)
- [bisphenol A co-treated with Genistein] results in increased methylation of HTR2C gene (PMID 28505145)
- [Genistein co-treated with Methoxychlor] results in decreased expression of HTR5A mRNA (PMID 21782745)
- [bisphenol A co-treated with Genistein] results in increased methylation of HTT gene (PMID 28505145)
- [Genistein co-treated with Methoxychlor] results in decreased expression of ID1 mRNA (PMID 21782745)
- [bisphenol A co-treated with Genistein] results in increased methylation of IFIH1 gene (PMID 28505145)
- Genistein inhibits the reaction [Collagen Type II results in increased secretion of IFNG protein] (PMID 18499367)
- Genistein inhibits the reaction [[Lipopolysaccharides co-treated with IFNG protein co-treated with TNF protein] results in increased abundance of Nitric Oxide] (PMID 16366677)
- Genistein promotes the reaction [[Lipopolysaccharides co-treated with IFNG protein co-treated with TNF protein] results in increased expression of SOD2 protein] (PMID 16366677)
- [Diethylhexyl Phthalate co-treated with Genistein] results in increased expression of IFNGR1 mRNA (PMID 32533902)
- [bisphenol A co-treated with Genistein] results in decreased methylation of IFT88 gene (PMID 28505145)
- [Genistein co-treated with Methoxychlor] results in increased expression of IGF1R mRNA (PMID 16443925)
- [Genistein co-treated with Methoxychlor] results in increased expression of IGF1R protein (PMID 16443925)
- [Methoxychlor co-treated with Genistein] results in increased expression of IGF1R protein (PMID 11896288)
- [Genistein co-treated with Methoxychlor] results in decreased expression of IGFBP6 mRNA (PMID 21782745)
- [Genistein co-treated with Methoxychlor] results in decreased expression of IL13 mRNA (PMID 21782745)
- [Diethylhexyl Phthalate co-treated with Genistein] results in increased expression of IL17RB mRNA (PMID 32533902)
- [Genistein co-treated with Methoxychlor] results in decreased expression of IL1B mRNA (PMID 21782745)
- Genistein inhibits the reaction [Galactosamine results in increased expression of IL1B mRNA] (PMID 25620059)
- Genistein inhibits the reaction [IL1B protein results in increased activity of TAC1 protein] (PMID 14622206)
- Genistein inhibits the reaction [IL1B protein results in increased expression of TAC1 mRNA] (PMID 14622206)
- Genistein inhibits the reaction [lipoteichoic acid results in increased expression of IL1B] (PMID 20685402)
- [Genistein co-treated with Methoxychlor] results in increased expression of IL1R1 mRNA (PMID 21782745)
- [Genistein co-treated with Methoxychlor] results in increased expression of IL2 mRNA (PMID 21782745)
- Genistein inhibits the reaction [Collagen Type II results in decreased secretion of IL4 protein] (PMID 18499367)
- [Genistein co-treated with Methoxychlor] results in decreased expression of IL4RA mRNA (PMID 21782745)
- Genistein inhibits the reaction [Ethanol results in increased expression of IL6 protein] (PMID 23274713)
- Genistein inhibits the reaction [Fructose results in increased expression of IL6 protein] (PMID 21704028)
- [Genistein co-treated with Methoxychlor] results in increased expression of IL6R mRNA (PMID 21782745)
- [bisphenol A co-treated with Genistein] results in decreased methylation of INO80C gene (PMID 28505145)
- Genistein inhibits the reaction [Fructose results in increased expression of INS1 protein] (PMID 21704028)
- [Diethylhexyl Phthalate co-treated with Genistein] results in increased expression of IPO7 mRNA (PMID 32533902)
- [bisphenol A co-treated with Genistein] results in decreased methylation of ISOC1 gene (PMID 28505145)
- [bisphenol A co-treated with Genistein] results in increased methylation of ITGB3 gene (PMID 28505145)
- [Genistein co-treated with Methoxychlor] results in decreased expression of ITPR3 mRNA (PMID 21782745)
- [bisphenol A co-treated with Genistein] results in increased methylation of JAKMIP3 gene (PMID 28505145)
- [Genistein co-treated with Methoxychlor] results in decreased expression of KCNA4 mRNA (PMID 21782745)
- [Genistein co-treated with Methoxychlor] results in decreased expression of KCNB1 mRNA (PMID 21782745)
- [Genistein co-treated with Methoxychlor] results in decreased expression of KCNC1 mRNA (PMID 21782745)
